Glutathione biosynthesis in Enterobacter sp. (strain 638)

Class: Sulfur metabolism

Sub-pathway: glutathione from L-cysteine and L-glutamate
Step 1 of 2: Glutamate--cysteine ligase, gene gshA (Ent638_3168), UniProt A4WDQ2, EC 6.3.2.2
  L-cysteine + L-glutamate + ATP = gamma-L-glutamyl-L-cysteine + ADP + phosphate + H(+) [RHEA:13285]
  Evidence for the pathway: by sequence model
